Operon: insA2B2AB2-afuBC
Species: Escherichia coli K-12 MG1655
Database: RegulonDB 14.5
Location: 277756-279875, reverse strand
Promoter sequences: the transcription start is the capital letter

Genes in order:
1. insA2 (b0265): IS1 protein InsA
2. insAB2 (None): InsAB' transposase
3. insB2 (b0264): IS1 protein InsB
4. afuB (b0263): CP4-6 prophage; ABC transporter membrane protein AfuB
5. afuC (b0262): CP4-6 prophage; ABC transporter ATP-binding protein AfuC

Transcription units:
- insA2, insB2, insAB2, afuB, afuC. Weak evidence.
